Glycolysis in Mus musculus (Mouse)

Class: Carbohydrate degradation

Member: ADP-dependent glucokinase, gene Adpgk, UniProt Q8VDL4, EC 2.7.1.147
  D-glucose + ADP = D-glucose 6-phosphate + AMP + H(+) [RHEA:11460]
  Cofactors: Mg(2+)
  Location: Secreted
  Function: Catalyzes the phosphorylation of D-glucose to D-glucose 6-phosphate using ADP as the phosphate donor. GDP and CDP can replace ADP, but with reduced efficiency.
  Evidence for the pathway: by sequence model

Sub-pathway: D-glyceraldehyde 3-phosphate and glycerone phosphate from D-glucose
Step 1 of 4: Hexokinase-4, gene Gck, UniProt P52792, EC 2.7.1.1
  a D-hexose + ATP => a D-hexose 6-phosphate + ADP + H(+) [RHEA:22740] PMID:8530440
  D-fructose + ATP => D-fructose 6-phosphate + ADP + H(+) [RHEA:16125]
  D-glucose + ATP => D-glucose 6-phosphate + ADP + H(+) [RHEA:17825]
  D-mannose + ATP => D-mannose 6-phosphate + ADP + H(+) [RHEA:11028]
  Regulation: Subject to allosteric regulation. Low glucose and high fructose-6-phosphate triggers association with the inhibitor GCKR followed by sequestration in the nucleus.
  Location: Cytoplasm. Nucleus. Mitochondrion
  Function: Catalyzes the phosphorylation of hexose, such as D-glucose, D-fructose and D-mannose, to hexose 6-phosphate (D-glucose 6-phosphate, D-fructose 6-phosphate and D-mannose 6-phosphate, respectively) (PubMed:8530440). Compared to other hexokinases, has a weak affinity for D-glucose, and is effective only when glucose is abundant (By similarity). Mainly expressed in pancreatic beta cells and the liver and constitutes a rate-limiting step in glucose metabolism in these tissues (PubMed:8530440, PubMed:9867845). Since insulin secretion parallels glucose metabolism and the low glucose affinity of GCK ensures that it can change its enzymatic activity within the physiological range of glucose concentrations, GCK acts as a glucose sensor in the pancreatic beta cell (PubMed:8530440, PubMed:9867845). In pancreas, plays an important role in modulating insulin secretion (PubMed:8530440). In liver, helps to facilitate the uptake and conversion of glucose by acting as an insulin-sensitive determinant of hepatic glucose usage (PubMed:9867845). Required to provide D-glucose 6-phosphate for the synthesis of glycogen (PubMed:9867845). Mediates the initial step of glycolysis by catalyzing phosphorylation of D-glucose to D-glucose 6-phosphate (By similarity).
  Evidence for the pathway: curator inference (PMID:8530440)
Step 1 of 4: Hexokinase-1, gene Hk1, UniProt P17710, EC 2.7.1.1
  a D-hexose + ATP => a D-hexose 6-phosphate + ADP + H(+) [RHEA:22740]
  D-fructose + ATP => D-fructose 6-phosphate + ADP + H(+) [RHEA:16125]
  D-glucose + ATP => D-glucose 6-phosphate + ADP + H(+) [RHEA:17825]
  D-mannose + ATP => D-mannose 6-phosphate + ADP + H(+) [RHEA:11028]
  D-glucosamine + ATP => D-glucosamine 6-phosphate + ADP + H(+) [RHEA:10948]
  Regulation: Hexokinase is an allosteric enzyme inhibited by its product D-glucose 6-phosphate. Hexokinase activity is inhibited by N-acetyl-D-glucosamine.
  Location: Mitochondrion outer membrane; Peripheral membrane protein. Cytoplasm, cytosol. [Isoform HK1]: Mitochondrion outer membrane; Peripheral membrane protein. [Isoform HK1-SC]: Membrane
  Evidence for the pathway: by similarity
Step 1 of 4: Hexokinase-2, gene Hk2, UniProt O08528, EC 2.7.1.1
  a D-hexose + ATP => a D-hexose 6-phosphate + ADP + H(+) [RHEA:22740]
  D-fructose + ATP => D-fructose 6-phosphate + ADP + H(+) [RHEA:16125]
  D-glucose + ATP => D-glucose 6-phosphate + ADP + H(+) [RHEA:17825]
  Regulation: Hexokinase activity is specifically inhibited by 2,6-disubstituted glucosamines.
  Location: Mitochondrion outer membrane; Peripheral membrane protein. Cytoplasm, cytosol
  Function: Catalyzes the phosphorylation of hexose, such as D-glucose and D-fructose, to hexose 6-phosphate (D-glucose 6-phosphate and D-fructose 6-phosphate, respectively) (By similarity). Mediates the initial step of glycolysis by catalyzing phosphorylation of D-glucose to D-glucose 6-phosphate (By similarity). Plays a key role in maintaining the integrity of the outer mitochondrial membrane by preventing the release of apoptogenic molecules from the intermembrane space and subsequent apoptosis (PubMed:18350175).
  Evidence for the pathway: by similarity
Step 1 of 4: Hexokinase-3, gene Hk3, UniProt Q3TRM8, EC 2.7.1.1
  a D-hexose + ATP => a D-hexose 6-phosphate + ADP + H(+) [RHEA:22740]
  D-fructose + ATP => D-fructose 6-phosphate + ADP + H(+) [RHEA:16125]
  D-glucose + ATP => D-glucose 6-phosphate + ADP + H(+) [RHEA:17825]
  Regulation: Hexokinase is an allosteric enzyme inhibited by its product D-glucose 6-phosphate.
  Function: Catalyzes the phosphorylation of hexose, such as D-glucose and D-fructose, to hexose 6-phosphate (D-glucose 6-phosphate and D-fructose 6-phosphate, respectively). Mediates the initial step of glycolysis by catalyzing phosphorylation of D-glucose to D-glucose 6-phosphate.
  Evidence for the pathway: by similarity
Step 1 of 4: Hexokinase HKDC1, gene Hkdc1, UniProt Q91W97, EC 2.7.1.1
  a D-hexose + ATP => a D-hexose 6-phosphate + ADP + H(+) [RHEA:22740]
  D-glucose + ATP => D-glucose 6-phosphate + ADP + H(+) [RHEA:17825]
  Location: Cytoplasm. Mitochondrion membrane; Peripheral membrane protein. Photoreceptor inner segment
  Evidence for the pathway: by similarity
Step 2 of 4: Glucose-6-phosphate isomerase, gene Gpi, UniProt P06745, EC 5.3.1.9, 5.1.3.-
  alpha-D-glucose 6-phosphate <=> beta-D-fructose 6-phosphate [RHEA:11816] PMID:2344351, PMID:8417789
  alpha-D-glucose 6-phosphate <=> beta-D-glucose 6-phosphate [RHEA:16249]
  alpha-D-fructose 6-phosphate <=> beta-D-fructose 6-phosphate [RHEA:85579]
  alpha-D-mannose 6-phosphate <=> beta-D-mannose 6-phosphate [RHEA:85583]
  D-glucose 6-phosphate <=> D-mannose 6-phosphate [RHEA:85575]
  Location: Cytoplasm. Secreted
  Function: Isomerase that catalyzes the conversion of alpha-D-glucose-6-phosphate to beta-D-fructose-6-phosphate, the second step in glycolysis, and the reverse reaction in gluconeogenesis, within the cytoplasm (PubMed:2344351, PubMed:7277315, PubMed:8417789). Also shows C2-epimerase activity, interconverting D-glucose-6-phosphate (G6P) and D-mannose-6-phosphate (M6P) (By similarity). Also displays anomerase activity, interconverting alpha and beta-anomeric forms of G6P, D-fructose-6-phosphate and M6P (By similarity). In addition to its metabolic role, this enzyme functions extracellularly as a cytokine: acts as autocrine motility factor (AMF), a secreted angiogenic factor that enhances endothelial cell motility (By similarity). Functions as neuroleukin, a neurotrophic factor supporting the survival of spinal and sensory neurons (PubMed:3352745, PubMed:3764429). Released by lectin-stimulated T-cells to induce immunoglobulin secretion (PubMed:3352745).
  Evidence for the pathway: experimental (PMID:2344351, PMID:7277315, PMID:8417789)
Step 3 of 4: ATP-dependent 6-phosphofructokinase, liver type, gene Pfkl, UniProt P12382, EC 2.7.1.11
  beta-D-fructose 6-phosphate + ATP => beta-D-fructose 1,6-bisphosphate + ADP + H(+) [RHEA:16109]
  Cofactors: Mg(2+)
  Regulation: Allosterically activated by ADP, AMP, or fructose 2,6-bisphosphate, and allosterically inhibited by ATP or citrate. GlcNAcylation by OGT overcomes allosteric regulation (By similarity).
  Location: Cytoplasm
  Evidence for the pathway: by sequence model
Step 3 of 4: ATP-dependent 6-phosphofructokinase, muscle type, gene Pfkm, UniProt P47857, EC 2.7.1.11
  beta-D-fructose 6-phosphate + ATP => beta-D-fructose 1,6-bisphosphate + ADP + H(+) [RHEA:16109] PMID:19889946
  Cofactors: Mg(2+)
  Regulation: Allosterically activated by ADP, AMP, or fructose 2,6-bisphosphate, and allosterically inhibited by ATP or citrate.
  Location: Cytoplasm. [Isoform 2]: Cell projection, cilium, flagellum. [Isoform 3]: Cell projection, cilium, flagellum
  Function: Catalyzes the phosphorylation of D-fructose 6-phosphate to fructose 1,6-bisphosphate by ATP, the first committing step of glycolysis.
  Evidence for the pathway: by sequence model
Step 3 of 4: ATP-dependent 6-phosphofructokinase, platelet type, gene Pfkp, UniProt Q9WUA3, EC 2.7.1.11
  beta-D-fructose 6-phosphate + ATP => beta-D-fructose 1,6-bisphosphate + ADP + H(+) [RHEA:16109]
  Cofactors: Mg(2+)
  Regulation: Allosterically activated by ADP, AMP, or fructose 2,6-bisphosphate, and allosterically inhibited by ATP or citrate.
  Location: Cytoplasm
  Evidence for the pathway: by sequence model
Step 4 of 4: Fructose-bisphosphate aldolase A, gene Aldoa, UniProt P05064, EC 4.1.2.13
  beta-D-fructose 1,6-bisphosphate <=> D-glyceraldehyde 3-phosphate + dihydroxyacetone phosphate [RHEA:14729] PMID:28723898
  Location: Cytoplasm, myofibril, sarcomere, I band. Cytoplasm, myofibril, sarcomere, M line
Step 4 of 4: Fructose-bisphosphate aldolase B, gene Aldob, UniProt Q91Y97, EC 4.1.2.13
  beta-D-fructose 1,6-bisphosphate <=> D-glyceraldehyde 3-phosphate + dihydroxyacetone phosphate [RHEA:14729] PMID:25637246
  beta-D-fructose 1-phosphate <=> D-glyceraldehyde + dihydroxyacetone phosphate [RHEA:30851] PMID:25637246
  Location: Cytoplasm, cytosol. Cytoplasm, cytoskeleton, microtubule organizing center, centrosome, centriolar satellite
  Function: Catalyzes the aldol cleavage of fructose 1,6-biphosphate to form two triosephosphates dihydroxyacetone phosphate and D-glyceraldehyde 3-phosphate in glycolysis as well as the reverse stereospecific aldol addition reaction in gluconeogenesis. In fructolysis, metabolizes fructose 1-phosphate derived from the phosphorylation of dietary fructose by fructokinase into dihydroxyacetone phosphate and D-glyceraldehyde (PubMed:25637246). Acts as an adapter independently of its enzymatic activity, exerts a tumor suppressor role by stabilizing the ternary complex with G6PD and TP53 to inhibit G6PD activity and keep oxidative pentose phosphate metabolism in check (PubMed:35122041).
  Evidence for the pathway: curator inference (PMID:25637246)
Step 4 of 4: Fructose-bisphosphate aldolase C, gene Aldoc, UniProt P05063, EC 4.1.2.13
  beta-D-fructose 1,6-bisphosphate <=> D-glyceraldehyde 3-phosphate + dihydroxyacetone phosphate [RHEA:14729]

Sub-pathway: D-glyceraldehyde 3-phosphate from glycerone phosphate
Step 1 of 1: Triosephosphate isomerase, gene Tpi1, UniProt P17751, EC 5.3.1.1, 4.2.3.3
  D-glyceraldehyde 3-phosphate <=> dihydroxyacetone phosphate [RHEA:18585]
  dihydroxyacetone phosphate = methylglyoxal + phosphate [RHEA:17937]
  Location: Cytoplasm
  Evidence for the pathway: by sequence model

Sub-pathway: pyruvate from D-glyceraldehyde 3-phosphate
Step 1 of 5: Glyceraldehyde-3-phosphate dehydrogenase, gene Gapdh, UniProt P16858, EC 1.2.1.12, 2.6.99.-
  D-glyceraldehyde 3-phosphate + phosphate + NAD(+) <=> (2R)-3-phospho-glyceroyl phosphate + NADH + H(+) [RHEA:10300] PMID:19903941
  S-nitroso-L-cysteinyl-[GAPDH] + L-cysteinyl-[protein] => L-cysteinyl-[GAPDH] + S-nitroso-L-cysteinyl-[protein] [RHEA:66684]
  D-erythrose 4-phosphate + phosphate + NAD(+) = (2R,3R)-1,4-bisphosphoerythronate + NADH + H(+) [RHEA:86563]
  Regulation: Glyceraldehyde-3-phosphate dehydrogenase activity is inhibited by fumarate, via the formation of S-(2-succinyl)cysteine residues.
  Location: Cytoplasm, cytosol. Cytoplasm, cytoskeleton. Nucleus
Step 1 of 5: Glyceraldehyde-3-phosphate dehydrogenase, testis-specific, gene Gapdhs, UniProt Q64467, EC 1.2.1.12
  D-glyceraldehyde 3-phosphate + phosphate + NAD(+) <=> (2R)-3-phospho-glyceroyl phosphate + NADH + H(+) [RHEA:10300]
  Location: Cytoplasm
Step 2 of 5: Phosphoglycerate kinase 1, gene Pgk1, UniProt P09411, EC 2.7.11.1, 2.7.2.3
  (2R)-3-phosphoglycerate + ATP <=> (2R)-3-phospho-glyceroyl phosphate + ADP [RHEA:14801]
  L-seryl-[protein] + ATP = O-phospho-L-seryl-[protein] + ADP + H(+) [RHEA:17989]
  Cofactors: Mg(2+)
  Location: Cytoplasm, cytosol. Mitochondrion matrix
  Evidence for the pathway: by similarity
Step 2 of 5: Phosphoglycerate kinase 2, gene Pgk2, UniProt P09041, EC 2.7.2.3
  (2R)-3-phosphoglycerate + ATP <=> (2R)-3-phospho-glyceroyl phosphate + ADP [RHEA:14801] PMID:2823118
  Cofactors: Mg(2+)
  Location: Cytoplasm
Step 4 of 5: Alpha-enolase, gene Eno1, UniProt P17182, EC 4.2.1.11
  (2R)-2-phosphoglycerate <=> phosphoenolpyruvate + H2O [RHEA:10164]
  Cofactors: Mg(2+)
  Location: Cytoplasm. Cell membrane
Step 4 of 5: Gamma-enolase, gene Eno2, UniProt P17183, EC 4.2.1.11
  (2R)-2-phosphoglycerate <=> phosphoenolpyruvate + H2O [RHEA:10164]
  Cofactors: Mg(2+)
  Location: Cytoplasm. Cell membrane
  Function: Enolase that catalyzes the conversion of 2-phosphoglycerate to phosphoenolpyruvate in glycolysis and the reverse reaction in gluconeogenesis (By similarity). Has neurotrophic and neuroprotective properties on a broad spectrum of central nervous system (CNS) neurons. Binds, in a calcium-dependent manner, to cultured neocortical neurons and promotes cell survival (By similarity).
Step 4 of 5: Beta-enolase, gene Eno3, UniProt P21550, EC 4.2.1.11
  (2R)-2-phosphoglycerate <=> phosphoenolpyruvate + H2O [RHEA:10164]
  Cofactors: Mg(2+)
  Location: Cytoplasm
  Function: Enolase that catalyzes the conversion of 2-phosphoglycerate to phosphoenolpyruvate in glycolysis and the reverse reaction in gluconeogenesis. Appears to have a function in striated muscle development and regeneration.
  Evidence for the pathway: by similarity
Step 4 of 5: Enolase 4, gene Eno4, UniProt Q8C042, EC 4.2.1.11
  (2R)-2-phosphoglycerate <=> phosphoenolpyruvate + H2O [RHEA:10164] PMID:23446454
  Function: Enolase that catalyzes the conversion of 2-phosphoglycerate to phosphoenolpyruvate in glycolysis and the reverse reaction in gluconeogenesis (Probable). Required for sperm motility, function and male fertility. May be involved in the normal assembly of the sperm fibrous sheath and provides most of the enolase activity in sperm (PubMed:23446454).
  Evidence for the pathway: curator inference (PMID:23446454)
Step 5 of 5: Pyruvate kinase PKLR, gene Pklr, UniProt P53657, EC 2.7.1.40
  phosphoenolpyruvate + ADP + H(+) => pyruvate + ATP [RHEA:18157]
  (S)-lactate + ATP = (2S)-2-phospholactate + ADP + H(+) [RHEA:86567]
  Cofactors: Mg(2+), Mn(2+), K(+)
  Regulation: Allosterically activated by fructose 1,6-bisphosphate.
  Evidence for the pathway: by similarity
Step 5 of 5: Pyruvate kinase PKM, gene Pkm, UniProt P52480, EC 2.7.1.40, 2.7.11.1, 2.7.10.2
  phosphoenolpyruvate + ADP + H(+) => pyruvate + ATP [RHEA:18157]
  pyruvate + ATP = phosphoenolpyruvate + ADP + H(+) [RHEA:18157]
  L-tyrosyl-[protein] + ATP => O-phospho-L-tyrosyl-[protein] + ADP + H(+) [RHEA:10596]
  L-threonyl-[protein] + ATP => O-phospho-L-threonyl-[protein] + ADP + H(+) [RHEA:46608]
  Cofactors: Mg(2+), K(+)
  Regulation: [Isoform M2]: Isoform M2 is allosterically activated by D-fructose 1,6-bisphosphate (FBP). Inhibited by oxalate and 3,3',5-triiodo-L-thyronine (T3). The activity of the tetrameric form is inhibited by PML. Selective binding to tyrosine-phosphorylated peptides releases the allosteric activator FBP, leading to inhibition of PKM enzymatic activity, this diverts glucose metabolites from energy production to anabolic processes when cells are stimulated by certain growth factors. Glycolytic flux are highly dependent on de novo biosynthesis of serine and glycine, and serine is a natural ligand and allosteric activator of isoform M2. Acetylation at Lys-433 promotes its translocation into the nucleus and homodimerization, promoting the protein kinase activity.
  Regulation: [Isoform M1]: Has high pyruvate kinase activity by itself and does not require allosteric activation by D-fructose 1,6-bisphosphate (FBP) for activity.
  Location: [Isoform M2]: Cytoplasm. Nucleus. [Isoform M1]: Cytoplasm
  Evidence for the pathway: by similarity
